EC 1.13.11.52: indoleamine 2,3-dioxygenase (BRENDA) (part 19 of 19)
Reaction: D-tryptophan + O2 = N-formyl-D-kynurenine

Protein in Saccharomyces cerevisiae: studied in [Rafice 2009]
Substrates and products in Saccharomyces cerevisiae: L-tryptophan + O2 -> N-formylkynurenine [Rafice 2009]
Cofactors in Saccharomyces cerevisiae: heme [Rafice 2009]
Subunits in Saccharomyces cerevisiae: tetramer [Rafice 2009]
Molecular weight in Saccharomyces cerevisiae: 190000 Da (about 190000 Da in eukaryotes) [Rafice 2009]
Names used in Saccharomyces cerevisiae: tryptophan 2,3-dioxygenase [Rafice 2009]

Protein in Sus scrofa: studied in [Badawy 1979, Watanabe 1980]
Substrates and products in Sus scrofa: L-Trp + O2 -> L-formylkynurenine [Badawy 1979]; L-tryptophan + O2 -> N-formyl-L-kynurenine [Watanabe 1980]
Cofactors in Sus scrofa: heme (enzyme contains heme) [Badawy 1979]
Source tissue in Sus scrofa: liver [Badawy 1979, Watanabe 1980]

Protein in Ictalurus punctatus: studied in [Brown 1968]
Substrates and products in Ictalurus punctatus: L-Trp + O2 -> L-formylkynurenine [Brown 1968]
Source tissue in Ictalurus punctatus: liver [Brown 1968]
Stability in Ictalurus punctatus: freezing and thawing causes 66% loss of activity [Brown 1968]
Storage in Ictalurus punctatus: 5°C, 48 h, 23% loss of activity [Brown 1968]

Protein in Lithobates catesbeianus: studied in [Paik 1968]
Substrates and products in Lithobates catesbeianus: L-Trp + O2 -> L-formylkynurenine [Paik 1968]
Activators (+) in Lithobates catesbeianus: ascorbic acid (activates) [Paik 1968]
Source tissue in Lithobates catesbeianus: liver [Paik 1968]; tadpole (premetamorphic stage) [Paik 1968]

Protein in Human Immunodeficiency Virus: studied in [Fuchs 1991]
Natural substrates and products in Human Immunodeficiency Virus: L-tryptophan + O2 -> N-formyl-L-kynurenine [Fuchs 1991]
Activators (+) in Human Immunodeficiency Virus: gamma-interferon [Fuchs 1991]
Application in Human Immunodeficiency Virus: medicine (reduced tryptophan and increased kynurenine concentrations, chronic immune activation which can be referred to increased IDO activation) [Fuchs 1991]
Names used in Human Immunodeficiency Virus: IDO [Fuchs 1991]

Protein in Aedes aegypti: AAEL000428 (Q17P71) [Li 2007]
Substrates and products in Aedes aegypti: L-tryptophan + O2 -> N-formyl-L-kynurenine (tryptophan indirectly activates TDO through promoting the production of reactive oxygen species) [Li 2007]
Subunits in Aedes aegypti: x * 42000, SDS-PAGE [Li 2007]
Molecular weight in Aedes aegypti: 42000 Da (x * 42000, SDS-PAGE) [Li 2007]
Cloning in Aedes aegypti: expression in Sf9 cells [Li 2007]

Protein in Shewanella oneidensis: studied in [Davydov 2010]
Natural substrates and products in Shewanella oneidensis: L-tryptophan + O2 -> N-formyl-L-kynurenine [Davydov 2010]
Cofactors in Shewanella oneidensis: heme [Davydov 2010]
Cloning in Shewanella oneidensis: expressed in Escherichia coli [Davydov 2010]
Names used in Shewanella oneidensis: IDO [Davydov 2010]

Protein in Gallus gallus: studied in [Badawy 1979]
Substrates and products in Gallus gallus: L-Trp + O2 -> L-formylkynurenine [Badawy 1979]
Cofactors in Gallus gallus: heme (enzyme contains heme) [Badawy 1979]
Source tissue in Gallus gallus: liver [Badawy 1979]

Protein in Pseudomonas sp.: studied in [Ishimura 1980]
Natural substrates and products in Pseudomonas sp.: L-Trp + O2 -> L-formylkynurenine (regulatory control) [Ishimura 1980]
Substrates and products in Pseudomonas sp.: L-Trp + O2 -> L-formylkynurenine [Ishimura 1980]
Cofactors in Pseudomonas sp.: heme (2 mol of heme per tetramer) [Ishimura 1980]

Protein in Mus musculus C57BL/6: Ido1 (P28776) [Maeta 2014]
Natural substrates and products in Mus musculus C57BL/6: D-tryptophan + O2 -> N-formyl-D-kynurenine [Maeta 2014]; L-tryptophan + O2 -> N-formyl-L-kynurenine [Maeta 2014]
Substrates and products in Mus musculus C57BL/6: although the kcat of indoleamine-2,3-dioxygenase (IDO) is similar for D-Trp and L-Trp, the Km of IDO is approximately 170fold higher for L-Trp than that for D-Trp [Maeta 2014]

Protein in Cavia porcellus / Cricetinae / Felis catus / Frog / Meleagris gallopavo / Ovis aries: studied in [Badawy 1979]
Substrates and products in Cavia porcellus / Cricetinae / Felis catus / Frog / Meleagris gallopavo / Ovis aries: L-Trp + O2 -> L-formylkynurenine [Badawy 1979]
Cofactors in Cavia porcellus / Cricetinae / Felis catus / Frog / Meleagris gallopavo / Ovis aries: heme (enzyme contains heme) [Badawy 1979]

Protein in Neurospora crassa: studied in [Chen 1974]
Substrates and products in Neurospora crassa: L-Trp + O2 -> L-formylkynurenine [Chen 1974]
Source tissue in Neurospora crassa: mycelium [Chen 1974]

Protein in Pseudomonas putida: studied in [Murdock 1993]
Substrates and products in Pseudomonas putida: 1H-indole + H2O + O2 -> 2,3-dihydro-1H-indole-2,3-diol [Murdock 1993]
Application in Pseudomonas putida: synthesis (production of 2,3-dihydro-1H-indole-2,3-diol) [Murdock 1993]

Protein in Capra hircus / Macaca fuscata fuscata: studied in [Watanabe 1980]
Substrates and products in Capra hircus / Macaca fuscata fuscata: L-tryptophan + O2 -> N-formyl-L-kynurenine [Watanabe 1980]
Source tissue in Capra hircus / Macaca fuscata fuscata: liver [Watanabe 1980]

Protein in Mus musculus DBA/2J: DBA/2J [Fallarino 2002]
Natural substrates and products in Mus musculus DBA/2J: D-tryptophan + O2 -> N-formyl-D-kynurenine [Fallarino 2002]; L-tryptophan + O2 -> N-formyl-L-kynurenine [Fallarino 2002]

Protein in Pan troglodytes: studied in [Larrea 2007]
Source tissue in Pan troglodytes: liver (upregulation of IDO in the livers of chimpanzees with chronic hepatitis C) [Larrea 2007]
Names used in Pan troglodytes: IDO [Larrea 2007]

References:
[Badawy 1979] Badawy, A.A. Central role of tryptophan pyrrolase in haem metabolism (1979), Biochem. Soc. Trans., 7, 575-583.
[Ishimura 1980] Ishimura, Y.; Makino, R.; Iizuka, T. Regulatory control and catalytic mechanisms of L-tryptophan 2,3-dioxygenase (pyrrolase) (1980), Adv. Enzyme Regul., 18, 291-302.
[Chen 1974] Chen, J.; Matchett, W.H. Occurrence of N-formylkynurenine in extracts of Neurospora crassa: evidence for the activity of tryptophan pyrrolase (1974), J. Bacteriol., 118, 837-843.
[Brown 1968] Brown, J.N.; Dodgen, C.L. Fish liver tryptophan pyrrolase: the apparent absence of both hormonal regulation and substrate induction (1968), Biochim. Biophys. Acta, 165, 463-469.
[Paik 1968] Paik, W.K.; Christinzio, M.; Kim, S. Liver tryptophan pyrrolase activity during thyrosine-induced metamorphosis of Rana catesbeiana (1968), Biochim. Biophys. Acta, 167, 209-212.
[Murdock 1993] Murdock, D.; Ensley, B.D.; Serdar, C.; Thalen, M. Construction of metabolic operons catalyzing the de novo biosynthesis of indigo in Escherichia coli (1993), Biotechnology, 11, 381-385.
[Watanabe 1980] Watanabe, Y.; Fujiwara, M.; Yoshida, R.; Hayaishi, O. Stereospecificity of hepatic L-tryptophan 2,3-dioxygenase (1980), Biochem. J., 189, 393-405.
[Fuchs 1991] Fuchs, D.; Moller, A.A.; Reibnegger, G.; Werner, E.R.; Werner-Felmayer, G.; Dierich, M.P.; Wachter, H. Increased endogenous interferon-gamma and neopterin correlate with increased degradation of tryptophan in human immunodeficiency virus type 1 infection (1991), Immunol. Lett., 28, 207-211.
[Fallarino 2002] Fallarino, F.; Vacca, C.; Orabona, C.; Belladonna, M.L.; Bianchi, R.; Marshall, B.; Keskin, D.B.; Mellor, A.L.; Fioretti, M.C.; Grohmann, U.; Puccetti, P. Functional expression of indoleamine 2,3-dioxygenase by murine CD8 alpha(+) dendritic cells (2002), Int. Immunol., 14, 65-68.
[Li 2007] Li, J.S.; Han, Q.; Fang, J.; Rizzi, M.; James, A.A.; Li, J. Biochemical mechanisms leading to tryptophan 2,3-dioxygenase activation (2007), Arch. Insect Biochem. Physiol., 64, 74-87.
[Larrea 2007] Larrea, E.; Riezu-Boj, J.I.; Gil-Guerrero, L.; Casares, N.; Aldabe, R.; Sarobe, P.; Civeira, M.P.; Heeney, J.L.; Rollier, C.; Verstrepen, B.; Wakita, T.; Borras-Cuesta, F.; Lasarte, J.J.; Prieto, J. Upregulation of indoleamine 2,3-dioxygenase in hepatitis C virus infection (2007), J. Virol., 81, 3662-3666.
[Rafice 2009] Rafice, S.A.; Chauhan, N.; Efimov, I.; Basran, J.; Raven, E.L. Oxidation of L-tryptophan in biology: a comparison between tryptophan 2,3-dioxygenase and indoleamine 2,3-dioxygenase (2009), Biochem. Soc. Trans., 37, 408-412.
[Davydov 2010] Davydov, R.M.; Chauhan, N.; Thackray, S.J.; Anderson, J.L.; Papadopoulou, N.D.; Mowat, C.G.; Chapman, S.K.; Raven, E.L.; Hoffman, B.M. Probing the ternary complexes of indoleamine and tryptophan 2,3-dioxygenases by cryoreduction EPR and ENDOR spectroscopy (2010), J. Am. Chem. Soc., 132, 5494-5500.
[Maeta 2014] Maeta, A.; Sano, M.; Fukuwatari, T.; Funakoshi, H.; Nakamura, T.; Shibata, K. Contributions of tryptophan 2,3-dioxygenase and indoleamine 2,3-dioxygenase to the conversion of D-tryptophan to nicotinamide analyzed by using tryptophan 2,3-dioxygenase-knockout mice (2014), Biosci. Biotechnol. Biochem., 78, 878-881 .